Ortholog: tripartite motif-containing protein 68
KEGG ortholog K12033
Symbol: TRIM68
EC: 2.3.2.27

Genes in model organisms
- Homo sapiens (human): TRIM68
- Mus musculus (house mouse): Trim68
- Rattus norvegicus (rat): Trim68
